Lin7a (MGI:MGI:2135609)
Organism: Mus musculus
Type: Gene Ontology causal activity model

Annotated activities:
- Lin7a acts causally upstream of or within neurotransmitter secretion [genetic interaction: PMID 16186258]
- Lin7a acts causally upstream of or within inner ear development [direct assay: PMID 21795542]
- Lin7a acts causally upstream of or within synaptic vesicle transport (occurs in CNS neuron (sensu Vertebrata); occurs in hippocampus) [mutant phenotype: PMID 14622577]
- Lin7a has protein binding; input Amot [physical interaction: PMID 18824598]
- Lin7a has protein binding; input Cask [physical interaction: PMID 18054859]
- Lin7a has protein binding; input Amotl2 [physical interaction: PMID 18824598]
- Lin7a has protein binding; input Amotl1 [physical interaction: PMID 18824598]
Other statements:
- Lin7a (located in basolateral plasma membrane) [direct assay: PMID 12351654]
- Lin7a (located in membrane) [direct assay: PMID 18054859]